RHEA:62560: limonene dehydrogenase

Enzyme classification: EC 1.17.99.8, limonene dehydrogenase
Equation: (4R)-limonene + A + H2O = (4R)-perillyl alcohol + AH2
Left side:
- (4R)-limonene: CHEBI:15382; formula C10H16, charge 0; SMILES C=C(C)[C@H]1CC=C(C)CC1
- A [hydrogen acceptor]: CHEBI:13193; formula R, charge 0; SMILES *
- H2O [water]: CHEBI:15377; formula H2O, charge 0; SMILES O
Right side:
- (4R)-perillyl alcohol [(R)-(+)-perillyl alcohol]: CHEBI:145806; formula C10H16O, charge 0; SMILES C=C(C)[C@H]1CC=C(CO)CC1
- AH2 [hydrogen donor]: CHEBI:17499; formula H2R, charge 0; SMILES [H]*[H]
Reaction SMILES (left to right): [H][C@]1(C(=C)C)CC=C(C)CC1.*.[H]O[H]>>[H][C@]1(C(=C)C)CC=C(CO)CC1.[H]*[H]
Status: approved, chemically balanced.
Cross-references: MetaCyc RXN-20139; KEGG R12592

Enzymes curated in Swiss-Prot (2 proteins, 1 organisms):
- Castellaniella defragrans (strain DSM 12143 / CCUG 39792 / 65Phen) (Alcaligenes defragrans): ctmB, Limonene dehydrogenase subunit B (W8X092; physiological direction left-to-right; experimental; PMID:29716998); ctmA, Limonene dehydrogenase subunit A (W8X9R6; physiological direction left-to-right; experimental; PMID:29716998)

Literature: PMID:24952578, PMID:29716998
